Coenzyme A biosynthesis in Staphylococcus aureus (strain USA300)

Class: Cofactor biosynthesis

Sub-pathway: CoA from (R)-pantothenate
Step 1 of 5: Type II pantothenate kinase, gene coaW (SAUSA300_2084), UniProt Q2FEZ8, EC 2.7.1.33
  (R)-pantothenate + ATP = (R)-4'-phosphopantothenate + ADP + H(+) [RHEA:16373]
  Location: Cytoplasm
  Evidence for the pathway: by sequence model
Step 4 of 5: Phosphopantetheine adenylyltransferase, gene coaD (SAUSA300_1024), UniProt Q2FHV6, EC 2.7.7.3
  (R)-4'-phosphopantetheine + ATP + H(+) = 3'-dephospho-CoA + diphosphate [RHEA:19801]
  Cofactors: Mg(2+)
  Location: Cytoplasm
  Evidence for the pathway: by sequence model
Step 5 of 5: Dephospho-CoA kinase, gene coaE (SAUSA300_1634), UniProt Q2FG49, EC 2.7.1.24
  3'-dephospho-CoA + ATP = ADP + CoA + H(+) [RHEA:18245]
  Location: Cytoplasm
  Function: Catalyzes the phosphorylation of the 3'-hydroxyl group of dephosphocoenzyme A to form coenzyme A.
  Evidence for the pathway: by sequence model
